Reaction: H2O + p-Nitrophenyl-beta-D-fucopyranoside <-> beta-D-Fucose + p-Nitrophenol (SABIO-RK)

Escherichia coli: beta-galactosidase (EC 3.2.1.23), lacZ (P00722). Source: A study of the relationships of interactions between Asp-201, Na+ or K+, and galactosyl C6 hydroxyl and their effects on binding and reactivity of beta-galactosidase (PMID 15060622).
  H2O + p-Nitrophenyl-beta-D-fucopyranoside => p-Nitrophenol + beta-D-Fucose; recombinant; pH 7, 25 °C; Km(p-Nitrophenyl-beta-D-fucopyranoside) 0.016 ± 0.003 M, Vmax 0.00015 ± 1.667e-05 katal g^-1
  p-Nitrophenyl-beta-D-fucopyranoside + H2O => p-Nitrophenol + beta-D-Fucose; activated by Na+; recombinant; pH 7, 25 °C; concentration(Na+) 0.15 M, Km(p-Nitrophenyl-beta-D-fucopyranoside) 0.015 ± 0.001 M, Vmax 0.0001667 ± 1.667e-05 katal g^-1
  H2O + p-Nitrophenyl-beta-D-fucopyranoside => beta-D-Fucose + p-Nitrophenol; activated by K+; recombinant; pH 7, 25 °C; concentration(K+) 0.15 M, Vmax 0.0002 ± 1.667e-05 katal g^-1, Km(p-Nitrophenyl-beta-D-fucopyranoside) 0.016 ± 0.003 M
Escherichia coli: beta-galactosidase (EC 3.2.1.23), lacZ (P00722). Source: The beta-galactosidase (Escherichia coli) reaction is partly facilitated by interactions of His-540 with the C6 hydroxyl of galactose (PMID 8662937).
  H2O + p-Nitrophenyl-beta-D-fucopyranoside => p-Nitrophenol + beta-D-Fucose; pH 7, 25 °C; concentration(p-Nitrophenyl-beta-D-fucopyranoside) 0.002 M, kcat 123.4 s^-1, Km(p-Nitrophenyl-beta-D-fucopyranoside) 0.0169 M, kcat/Km(p-Nitrophenyl-beta-D-fucopyranoside) 7300 M^-1 s^-1
  H2O + p-Nitrophenyl-beta-D-fucopyranoside => p-Nitrophenol + beta-D-Fucose
  p-Nitrophenyl-beta-D-fucopyranoside + H2O => p-Nitrophenol + beta-D-Fucose
Homo sapiens: beta-glucosidase (EC 3.2.1.21).
  H2O + p-Nitrophenyl-beta-D-fucopyranoside => beta-D-Fucose + p-Nitrophenol; recombinant; pH 6.5, 37 °C; Km(p-Nitrophenyl-beta-D-fucopyranoside) 0.00012 ± 2e-05 M, kcat 3.13 ± 0.06 s^-1, concentration(p-Nitrophenyl-beta-D-fucopyranoside) 2.4e-05 to 0.001 M, kcat/Km(p-Nitrophenyl-beta-D-fucopyranoside) 2.61e+04 M^-1 s^-1, specific enz. activity 6e-05 katal g^-1
Homo sapiens: beta-glucosidase (EC 3.2.1.21), GBA3 (Q9H227). Source: Functional expression of human liver cytosolic b-glucosidase in Pichia pastoris (PMID 11784319).
  p-Nitrophenyl-beta-D-fucopyranoside + H2O => beta-D-Fucose + p-Nitrophenol; tissue liver; rate law Michaelis-Menten; recombinant; pH 6.5, 37 °C; kcat 10.7 ± 0 s^-1, Km(p-Nitrophenyl-beta-D-fucopyranoside) 0.00037 ± 1e-05 M, kcat/Km(p-Nitrophenyl-beta-D-fucopyranoside) 2.89e+04 M^-1 s^-1
Homo sapiens: beta-glucosidase (EC 3.2.1.21), GBA3 (Q9H227). Source: Substrate (aglycone) specificity of human cytosolic beta-glucosidase (PMID 12667141).
  p-Nitrophenyl-beta-D-fucopyranoside + H2O => p-Nitrophenol + beta-D-Fucose
  p-Nitrophenyl-beta-D-fucopyranoside + H2O => beta-D-Fucose + p-Nitrophenol
  H2O + p-Nitrophenyl-beta-D-fucopyranoside => p-Nitrophenol + beta-D-Fucose
  values for mutant V168Y, pH 6.5, 37.0 °C: Km(p-Nitrophenyl-beta-D-fucopyranoside) 0.00032 M, kcat(p-Nitrophenyl-beta-D-fucopyranoside) 1.71 s^-1, kcat/Km(p-Nitrophenyl-beta-D-fucopyranoside) 5340 M^-1 s^-1
  values for mutant Y308F, pH 6.5, 37.0 °C: Km(p-Nitrophenyl-beta-D-fucopyranoside) 0.00018 M, kcat(p-Nitrophenyl-beta-D-fucopyranoside) 1.18 s^-1, kcat/Km(p-Nitrophenyl-beta-D-fucopyranoside) 6550 M^-1 s^-1
Homo sapiens: beta-glucosidase (EC 3.2.1.21), GBA3 (Q9H227). Source: The crystal structure of human cytosolic beta-glucosidase unravels the substrate aglycone specificity of a family 1 glycoside hydrolase (PMID 17555766).
  p-Nitrophenyl-beta-D-fucopyranoside + H2O => beta-D-Fucose + p-Nitrophenol
  p-Nitrophenyl-beta-D-fucopyranoside + H2O => p-Nitrophenol + beta-D-Fucose
  H2O + p-Nitrophenyl-beta-D-fucopyranoside => beta-D-Fucose + p-Nitrophenol
  values for wildtype, pH 6.5, 37.0 °C: Km(p-Nitrophenyl-beta-D-fucopyranoside) 0.00012 M, kcat(p-Nitrophenyl-beta-D-fucopyranoside) 3.13 s^-1, kcat/Km(p-Nitrophenyl-beta-D-fucopyranoside) 2.61e+04 M^-1 s^-1
  values for mutant M172L, pH 6.5, 37.0 °C: Km(p-Nitrophenyl-beta-D-fucopyranoside) 0.00013 M, kcat(p-Nitrophenyl-beta-D-fucopyranoside) 2.69 s^-1, kcat/Km(p-Nitrophenyl-beta-D-fucopyranoside) 2.07e+04 M^-1 s^-1
  values for mutant Q307N, pH 6.5, 37.0 °C: Km(p-Nitrophenyl-beta-D-fucopyranoside) 9e-05 M, kcat(p-Nitrophenyl-beta-D-fucopyranoside) 0.39 s^-1, kcat/Km(p-Nitrophenyl-beta-D-fucopyranoside) 4300 M^-1 s^-1
  values for mutant W345M, pH 6.5, 37.0 °C: Km(p-Nitrophenyl-beta-D-fucopyranoside) 0.00015 M, kcat(p-Nitrophenyl-beta-D-fucopyranoside) 0.02 s^-1, kcat/Km(p-Nitrophenyl-beta-D-fucopyranoside) 100 M^-1 s^-1
Raphanus sativus: beta-galactosidase (EC 3.2.1.23).
  H2O + p-Nitrophenyl-beta-D-fucopyranoside => p-Nitrophenol + beta-D-Fucose; rate law Michaelis-Menten; pH 4, 37 °C; Km(p-Nitrophenyl-beta-D-fucopyranoside) 0.0102 M, concentration(p-Nitrophenyl-beta-D-fucopyranoside) 0 to 0.0025 M, Vmax 0.0001452 mol s^-1 g^-1